Asbestos, Crocidolite
Cricetulus griseus, Comparative Toxicogenomics Database, MeSH D017638

Asbestos, Crocidolite results in increased activity of protein:
- NFKB1, RELA (PMID 7667311)
- ODC1 (PMID 1846307)

Asbestos, Crocidolite results in increased expression of mRNA:
- MYC (PMID 7667311)
- ODC1 (PMID 1846307)

Interactions in context:
- CAT protein inhibits the reaction [Asbestos, Crocidolite results in increased activity of ODC1 protein] (PMID 1846307)
- [SOD1 protein co-treated with CAT protein co-treated with Mannitol] inhibits the reaction [Asbestos, Crocidolite results in increased activity of ODC1 protein] (PMID 1846307)
- [SOD1 protein co-treated with CAT protein co-treated with Mannitol] inhibits the reaction [Asbestos, Crocidolite results in increased expression of ODC1 mRNA] (PMID 1846307)
- Acetylcysteine inhibits the reaction [Asbestos, Crocidolite results in increased activity of NFKB1 protein] (PMID 7667311)
- Acetylcysteine inhibits the reaction [Asbestos, Crocidolite results in increased activity of RELA protein] (PMID 7667311)

Effects on cell and tissue processes:
- Asbestos, Crocidolite results in increased cell death, in Lung, Cells (PMID 661841)
- Asbestos, Crocidolite results in decreased cellular metabolic process, in Lung, Cells (PMID 661841)
- Asbestos, Crocidolite results in decreased chromosome organization, in Lung, Cells (PMID 661841)
